N1b-N1c:*-O1b:C1c+O1b-C1c+O1b
KEGG reaction class RC01918 (atom-type changes at the reaction centre, the different atoms and the matched atoms)

## Substrate-product pairs
N-Hydroxy-L-tyrosine / N,N-Dihydroxy-L-tyrosine
N-Hydroxy-L-phenylalanine / N,N-Dihydroxy-L-phenylalanine
N-Hydroxy-L-tryptophan / N,N-Dihydroxy-L-tryptophan
N-Hydroxy-L-isoleucine / N,N-Dihydroxy-L-isoleucine
N-Hydroxy-L-valine / N,N-Dihydroxy-L-valine
L-N-Hydroxypolyhomomethionine / L-N,N-Dihydroxypolyhomomethionine

## Reactions
N-Hydroxy-L-tyrosine + Oxygen + [Reduced NADPH---hemoprotein reductase] <=> N,N-Dihydroxy-L-tyrosine + [Oxidized NADPH---hemoprotein reductase] + H2O (R04460)
N-Hydroxy-L-phenylalanine + Oxygen + [Reduced NADPH---hemoprotein reductase] <=> N,N-Dihydroxy-L-phenylalanine + [Oxidized NADPH---hemoprotein reductase] + H2O (R09580)
N-Hydroxy-L-tryptophan + [Reduced NADPH---hemoprotein reductase] + Oxygen <=> N,N-Dihydroxy-L-tryptophan + [Oxidized NADPH---hemoprotein reductase] + H2O (R09584)
N-Hydroxy-L-isoleucine + Oxygen + [Reduced NADPH---hemoprotein reductase] <=> N,N-Dihydroxy-L-isoleucine + [Oxidized NADPH---hemoprotein reductase] + H2O (R10028)
N-Hydroxy-L-valine + Oxygen + [Reduced NADPH---hemoprotein reductase] <=> N,N-Dihydroxy-L-valine + [Oxidized NADPH---hemoprotein reductase] + H2O (R10032)
L-N-Hydroxypolyhomomethionine + [Reduced NADPH---hemoprotein reductase] + Oxygen <=> L-N,N-Dihydroxypolyhomomethionine + [Oxidized NADPH---hemoprotein reductase] + H2O (R11648)

## Pathways
Cyanoamino acid metabolism (rn00460)
Metabolic pathways (rn01100)
Biosynthesis of secondary metabolites (rn01110)

## Orthologs
phenylalanine N-monooxygenase [EC:1.14.14.40] (K12153)
tyrosine N-monooxygenase [EC:1.14.14.36] (K13027)
valine N-monooxygenase [EC:1.14.14.38] (K13401)
isoleucine N-monooxygenase [EC:1.14.14.39] (K14984)
